Relations of Homo sapiens TMEM204 in Comparative Toxicogenomics Database, through Pathway Commons
Gene-to-gene relations here were derived automatically, often by joining two papers through a shared chemical. They need not mean that one gene acts on the other.

TMEM204 has its expression controlled by PPARA [PMID 19710929].
TMEM204 is affected by (+)-catechin [PMID 24763279]; all-trans-retinoic acid [PMID 23724009]; butanal [PMID 26079696]; dexamethasone [PMID 25047013]; pirinixic acid [PMID 19710929]; progesterone [PMID 21795739]; valproic acid [PMID 29154799].